Target: HTR5A
Organism: Homo sapiens
Identifier: P47898
Protein name: 5-hydroxytryptamine receptor 5A

Regulation collected from pathway and interaction resources:
1. TPH1 (Tryptophan 5-hydroxylase 1) activates HTR5A [CellTalkDB, Fantom5, HPMR, Wang, iTALK; PMID 32196115, 10953292]
2. SLC18A1+TPH1 complex acts on HTR5A [CellChatDB, CellPhoneDB; PMID 23328530]
3. SLC18A1+TPH2 complex acts on HTR5A [CellChatDB, CellPhoneDB; PMID 23328530]
4. SLC18A2+TPH1 complex acts on HTR5A [CellChatDB, CellPhoneDB; PMID 23328530]
5. SLC18A2+TPH2 complex acts on HTR5A [CellChatDB, CellPhoneDB; PMID 23328530]
6. SLC6A4+TPH1 complex acts on HTR5A [CellChatDB, CellPhoneDB; PMID 23328530]
7. SLC6A4+TPH2 complex acts on HTR5A [CellChatDB, CellPhoneDB; PMID 23328530]
8. Signalling regulators without a cited paper, each acts on HTR5A: DDC [CellChatDB, CellPhoneDB]
9. AR (Androgen receptor) regulates transcription of HTR5A [HTRIdb; PMID 20610535]
10. GATA2 (Endothelial transcription factor GATA-2) induces transcription of HTR5A [DoRothEA-A, ORegAnno, PAZAR, DoRothEA confidence A; PMID 22951020]
11. 5202 acts on HTR5A [Guide2Pharma; PMID 11343685, 7988681]

Intercellular roles and location: cell surface, extracellular, plasma membrane, plasma membrane transmembrane, receptor, transmembrane